Pathway: phosphatidylethanolamine biosynthesis
Organism: Mycobacteroides abscessus (strain ATCC 19977 / DSM 44196 / CCUG 20993 / CIP 104536 / JCM 13569 / NCTC 13031 / TMC 1543 / L948) (Mycobacterium abscessus)

Class: Phospholipid metabolism

Sub-pathway: phosphatidylethanolamine from CDP-diacylglycerol
Step 2 of 2: Phosphatidylserine decarboxylase proenzyme, gene psd (MAB_0639c), UniProt B1MH53, EC 4.1.1.65
  a 1,2-diacyl-sn-glycero-3-phospho-L-serine + H(+) = a 1,2-diacyl-sn-glycero-3-phosphoethanolamine + CO2 [RHEA:20828]
  Cofactors: pyruvate
  Location: Cell membrane; Peripheral membrane protein
  Function: Catalyzes the formation of phosphatidylethanolamine (PtdEtn) from phosphatidylserine (PtdSer).
  Evidence for the pathway: by sequence model
